SBSPON action in bladder cancer cells
Novel glycoprotein SBSPON suppressed bladder cancer through the AKT signal pathway by inhibiting HSPA5 membrane translocation. Beibei Ni, et al. Int J Biol Sci. 2025;21(10). PMC12320502, F8

Schematic representation of SBSPON action in bladder cancer cells. SBSPON inhibits HSPA5 membrane translocation, ultimately suppressing bladder cancer cell proliferation via inhibition of the HSPA5-AKT-MEK/ERK pathway. SBSPON may inhibit EMT process through GSK-3β/Snail signal pathway. A novel interaction between HSPA5 and SBSPON enhanced following treatment of ER stress inducers DDP and TM. SBSPON can attenuate the binding between HSPA5 and PERK, leading to a lower threshold for activation of ER stress signaling and ultimately induces cell death associated with ER stress (by Figdraw)

Candidate Homo sapiens genes, from OCR of the figure and alias matching: HSPA5, SBSPON, ATF4, CDH1, CDH2
Candidate Mus musculus genes, from OCR of the figure and alias matching: Hspa5, Sbspon, tm, Atf4, Cdh1, Cdh2
